Organism: Penicillium nalgiovense

Sub-pathway: UMP from orotate
Step 2 of 2: Orotidine 5'-phosphate decarboxylase, gene pyrG, UniProt Q8J269, EC 4.1.1.23
  orotidine 5'-phosphate + H(+) = UMP + CO2 [RHEA:11596]

Pathway: UMP biosynthesis via de novo pathway (pyrimidine metabolism) in Penicillium nalgiovense.
